Q15419
Homo sapiens, iPTMnet

Substrates (phosphorylation sites) (1):
- PDCD4 (programmed cell death 4): S457 (RLIMS-P); PMID 25002506
